Pathway figure: Metabolic implications associated to ceramide synthesis
Paper: Ceramide Metabolism Balance, a Multifaceted Factor in Critical Steps of Breast Cancer Development. Victor García-González, et al. Int J Mol Sci. 2018 Sep;19(9):2527. PMC6163247, F1
Possible Homo sapiens genes, matched automatically to the figure's text: CD36, PDK1, DES

Caption: Metabolic implications associated to ceramide synthesis. Free fatty acid (FFA) such as palmitic acid is internalized through CD36, and ceramide synthesis is stimulated by serin-palmitoyl acyltransferase (SPT) through the addition of serine to produce sphinganine. Then, is converted into dihydroceramide by CerS and finally to ceramide by Des. Ceramides promote inhibition of Akt/PKB signaling by PKC function. Ceramides can be turned to GM3 which inhibits INRS, blocking insulin signaling. GM3 accumulation promotes the dissociation of IR/Cav-1 complex. Likewise, palmitic acid can function as a ligand for TLR-4, activating its signaling cascade that leads to the expression of genes encoding enzymes such as SPT, CerS, and Des. On the other hand, palmitic acid can be metabolized to DAG, which stimulates PKCε, activated PKCε phosphorylates Thr 1160 of INSR, causing its inhibition. Finally, ceramides could activate NLRP3 and lead to apoptosis by Caspase-1-dependent pathway. Image adapted from references: [,,,,].
